Mdga1
Organism: Mus musculus
Protein name: MAM domain-containing glycosylphosphatidylinositol anchor protein 1

Receptors in cell-cell communication lists:
1. App (Amyloid-beta precursor protein): listed by ConnectomeDB2025; inferred from the human pair; PMID 35074912